Ticagrelor inhibits the NLRP3 inflammasome to protect against inflammatory disease independent of the P2Y12 signaling pathway
Ticagrelor inhibits the NLRP3 inflammasome to protect against inflammatory disease independent of the P2Y12 signaling pathway. Bo Huang, et al. Cell Mol Immunol. 2021 May;18(5):1278-1289. PMC8093290, F6

The proposed model showing the different actions of ticagrelor in macrophages/monocytes and platelets. Ticagrelor controls NLRP3 inflammasome activation independent of the P2Y12 receptor, inhibiting ASC oligomerization by blocking chloride efflux to disrupt the formation of the inflammasome; this activity differs from the process of inhibiting platelet activation, in which ticagrelor binds to the P2Y12 receptor on platelets, inhibiting the intracellular signaling pathway

Possible Homo sapiens genes, matched automatically to the figure's text: VASP, TLR4, NLRP3, IL1B
